MNXR179687: R_V0002

Reaction: riboflavin (MNXM270) = Riboflavin_biomass (MNXM681145)
Not balanced or not checked.

The same reaction in each source database:
- ModelSEED rxn31147 (R_V0002): Riboflavin = Riboflavin_biomass
